Organism: Rhodospirillales
Source: RegPrecise 3
Regulator type: Transcription factor
Regulation mode: repressor
Genomes: Azospirillum sp. B510 (6 genes); Rhodospirillum rubrum ATCC 11170 (6 genes); Magnetospirillum magnetotacticum MS-1 (4 genes); Magnetospirillum magneticum AMB-1 (6 genes)
Most common sites: TTGGCAAAATAATTTTACCAC, CTGGTAAAATAATTTATCCAA, TTGGATAAATTATTTTACCAG, TTGGTCAAGAAGTATGACCAC, GTGGTCATACTTCTTGACCAA, GTGGTAACAAAATTTGACCAG

Regulated gene orthologs, most conserved first:
- lldP (L-lactate permease): 4 of 4 genomes (AZL_e03830, Rru_A1409, Magn03010149, amb4128)
- lldE (L-lactate dehydrogenase, Fe-S oxidoreductase subunit LldE): 4 of 4 genomes (AZL_e03850, Rru_A1413, Magn03010147, amb4129)
- lldR (Lactate-responsive regulator LldR, GntR family): 4 of 4 genomes (AZL_e03820, Rru_A1414, Magn03010148, amb0238)
- dld (D-lactate dehydrogenase): 3 of 4 genomes (AZL_e03840, Rru_A1410, amb4132)
- lldF (L-lactate dehydrogenase, Iron-sulfur cluster-binding subunit LldF): 3 of 4 genomes (AZL_e03860, Rru_A1412, amb4130)
- lldG (L-lactate dehydrogenase, subunit LldG): 3 of 4 genomes (AZL_e03870, Rru_A1411, amb4131)

Regulog: LldR - Rhodospirillales
Biological process: Lactate utilization
Effector: L-lactate
Regulator family: GntR/Others
